CREB3L2: innate immunity interactions
Curated in InnateDB. Organism: Homo sapiens.

- CREB3L2 interacts with ELAVL1 (physical association; CREB3L2 rna). anti bait coimmunoprecipitation, epithelial cell, cervical cancer cell line, PMID 19322201